# References for The Transmembrane Mechanosensor, Slg1 (Slg1) Family (TC 9.B.454)

Ivanovska, I. and M.D. Rose. (2000). SLG1 plays a role during G1 in the decision to enter or exit the cell cycle. Mol. Gen. Genet. 262: 1147-1156.
Lodder, A.L., T.K. Lee, and R. Ballester. (1999). Characterization of the Wsc1 protein, a putative receptor in the stress response of Saccharomyces cerevisiae. Genetics 152: 1487-1499.
Mochizuki, T., T. Tanigawa, S. Shindo, M. Suematsu, Y. Oguchi, T. Mioka, Y. Kato, M. Fujiyama, E. Hatano, M. Yamaguchi, H. Chibana, and F. Abe. (2023). Activation of CWI pathway through high hydrostatic pressure, enhancing glycerol efflux via the aquaglyceroporin Fps1 in. Mol. Biol. Cell 34: ar92.
Philip, B. and D.E. Levin. (2001). Wsc1 and Mid2 are cell surface sensors for cell wall integrity signaling that act through Rom2, a guanine nucleotide exchange factor for Rho1. Mol. Cell Biol. 21: 271-280.
Sekiya-Kawasaki, M., M. Abe, A. Saka, D. Watanabe, K. Kono, M. Minemura-Asakawa, S. Ishihara, T. Watanabe, and Y. Ohya. (2002). Dissection of upstream regulatory components of the Rho1p effector, 1,3-β-glucan synthase, in Saccharomyces cerevisiae. Genetics 162: 663-676.